Pathway: fatty acid biosynthesis
Organism: Macaca mulatta (Rhesus macaque)

Class: Lipid metabolism

Member: Very long chain fatty acid elongase 4, gene ELOVL4, UniProt Q3S8M4, EC 2.3.1.199
  a very-long-chain acyl-CoA + malonyl-CoA + H(+) => a very-long-chain 3-oxoacyl-CoA + CO2 + CoA [RHEA:32727]
  hexacosanoyl-CoA + malonyl-CoA + H(+) => 3-oxooctacosanyol-CoA + CO2 + CoA [RHEA:36519]
  octacosanoyl-CoA + malonyl-CoA + H(+) => 3-oxo-triacontanoyl-CoA + CO2 + CoA [RHEA:36807]
  triacontanoyl-CoA + malonyl-CoA + H(+) => 3-oxo-dotriacontanoyl-CoA + CO2 + CoA [RHEA:43852]
  (19Z,22Z,25Z,28Z,31Z)-tetratriacontapentaenoyl-CoA + malonyl-CoA + H(+) => 3-oxo-(21Z,24Z,27Z,30Z,33Z)-hexatriacontapentaenoyl-CoA + CO2 + CoA [RHEA:36871]
  (4Z,7Z,10Z,13Z,16Z,19Z)-docosahexaenoyl-CoA + malonyl-CoA + H(+) => 3-oxo-(6Z,9Z,12Z,15Z,18Z,21Z)-tetracosahexaenoyl-CoA + CO2 + CoA [RHEA:36943]
  (7Z,10Z,13Z,16Z)-docosatetraenoyl-CoA + malonyl-CoA + H(+) => (9Z,12Z,15Z,18Z)-3-oxotetracosatetraenoyl-CoA + CO2 + CoA [RHEA:36479]
  (11Z,14Z,17Z,20Z,23Z)-hexacosapentaenoyl-CoA + malonyl-CoA + H(+) => 3-oxo-(13Z,16Z,19Z,22Z,25Z)-octacosapentaenoyl-CoA + CO2 + CoA [RHEA:36819]
  (13Z,16Z,19Z,22Z,25Z)-octacosapentaenoyl-CoA + malonyl-CoA + H(+) => 3-oxo-(15Z,18Z,21Z,24Z,27Z)-triacontapentaenoyl-CoA + CO2 + CoA [RHEA:36843]
  (15Z,18Z,21Z,24Z,27Z)-triacontapentaenoyl-CoA + malonyl-CoA + H(+) => 3-oxo-(17Z,20Z,23Z,26Z,29Z)-dotriacontapentaenoyl-CoA + CO2 + CoA [RHEA:36851]
  (17Z,20Z,23Z,26Z,29Z)-dotriacontapentaenoyl-CoA + malonyl-CoA + H(+) => 3-oxo-(19Z,22Z,25Z,28Z,31Z)-tetratriacontapentaenoyl-CoA + CO2 + CoA [RHEA:36859]
  (21Z,24Z,27Z,30Z,33Z)-hexatriacontapentaenoyl-CoA + malonyl-CoA + H(+) => 3-oxo-(23Z,26Z,29Z,32Z,35Z)-octatriacontapentaenoyl-CoA + CO2 + CoA [RHEA:36875]
  (11Z,14Z,17Z,20Z)-hexacosatetraenoyl-CoA + malonyl-CoA + H(+) => (13Z,16Z,19Z,22Z)-3-oxooctacosatetraenoyl-CoA + CO2 + CoA [RHEA:36907]
  (13Z,16Z,19Z,22Z)-octacosatetraenoyl-CoA + malonyl-CoA + H(+) => 3-oxo-(15Z,18Z,21Z,24Z)-triacontatetraenoyl-CoA + CO2 + CoA [RHEA:36911]
  (15Z,18Z,21Z,24Z)-triacontatetraenoyl-CoA + malonyl-CoA + H(+) => 3-oxo-(17Z,20Z,23Z,26Z)-dotriacontatetraenoyl-CoA + CO2 + CoA [RHEA:36915]
  (17Z,20Z,23Z,26Z)-dotriacontatetraenoyl-CoA + malonyl-CoA + H(+) => 3-oxo-(19Z,22Z,25Z,28Z)-tetratriacontatetraenoyl-CoA + CO2 + CoA [RHEA:36919]
  (19Z,22Z,25Z,28Z)-tetratriacontatetraenoyl-CoA + malonyl-CoA + H(+) => 3-oxo-(21Z,24Z,27Z,30Z)-hexatriacontatetraenoyl-CoA + CO2 + CoA [RHEA:36923]
  (21Z,24Z,27Z,30Z)-hexatriacontatetraenoyl-CoA + malonyl-CoA + H(+) => 3-oxo-(23Z,26Z,29Z,32Z)-octatriacontatetraenoyl-CoA + CO2 + CoA [RHEA:36927]
  (6Z,9Z,12Z,15Z,18Z,21Z)-tetracosahexaenoyl-CoA + malonyl-CoA + H(+) => 3-oxo-(8Z,11Z,14Z,17Z,20Z,23Z)-hexacosahexaenoyl-CoA + CO2 + CoA [RHEA:36947]
  (8Z,11Z,14Z,17Z,20Z,23Z)-hexacosahexaenoyl-CoA + malonyl-CoA + H(+) => 3-oxo-(10Z,13Z,16Z,19Z,22Z,25Z)-octacosahexaenoyl-CoA + CO2 + CoA [RHEA:36963]
  (10Z,13Z,16Z,19Z,22Z,25Z)-octacosahexaenoyl-CoA + malonyl-CoA + H(+) => 3-oxo-(12Z,15Z,18Z,21Z,24Z,27Z)-triacontahexaenoyl-CoA + CO2 + CoA [RHEA:36967]
  (12Z,15Z,18Z,21Z,24Z,27Z)-triacontahexaenoyl-CoA + malonyl-CoA + H(+) => 3-oxo-(14Z,17Z,20Z,23Z,26Z,29Z)-dotriacontahexaenoyl-CoA + CO2 + CoA [RHEA:36979]
  (14Z,17Z,20Z,23Z,26Z,29Z)-dotriacontahexaenoyl-CoA + malonyl-CoA + H(+) => 3-oxo-(16Z,19Z,22Z,25Z,28Z,31Z)-tetratriacontahexaenoyl-CoA + CO2 + CoA [RHEA:36983]
  (16Z,19Z,22Z,25Z,28Z,31Z)-tetratriacontahexaenoyl-CoA + malonyl-CoA + H(+) => 3-oxo-(18Z,21Z,24Z,27Z,30Z,33Z)-hexatriacontahexaenoyl-CoA + CO2 + CoA [RHEA:36995]
  (9Z,12Z,15Z,18Z,21Z)-tetracosapentaenoyl-CoA + malonyl-CoA + H(+) => 3-oxo-(11Z,14Z,17Z,20Z,23Z)-hexacosapentaenoyl-CoA + CO2 + CoA [RHEA:37243]
  Location: Endoplasmic reticulum membrane; Multi-pass membrane protein
  Evidence for the pathway: by sequence model
